Curated chemical-gene interactions, Comparative Toxicogenomics Database
Organism: Agkistrodon piscivorus

Effects on cell and tissue processes:
- the compound results in decreased phospholipase A2 activity (PMID 27571102)

Compound: varespladib (MeSH C117948)
